MNXR161732: Phospholipid: diacylglycerol acyltransferase (14:0/16:1(9Z)/16:1(9Z))

Reaction: 1,2-Diacyl-sn-glycerol(14:0/16:1(9Z)) + Phosphatidylethanolamine(16:0/16:1(9Z)) = Triacylglycerol (14:0/16:1(9Z)/16:1(9Z)) + 1-hexadecanoyl-sn-glycero-3-phosphoethanolamine
Not balanced or not checked.

The same reaction in each source database:
- BiGG PLDAGAT_MYRS_HDE_HDE_PE_10_c (Phospholipid: diacylglycerol acyltransferase (14:0/16:1(9Z)/16:1(9Z))): 1-Acyl-sn-glycero-3-phosphoethanolamine (n-C16:0) + Triacylglycerol (14:0/16:1(9Z)/16:1(9Z)) = 1,2-Diacyl-sn-glycerol(14:0/16:1(9Z)) + Phosphatidylethanolamine(16:0/16:1(9Z))
